Level of organisation: Molecular
Cell type: neuron
Organ: brain
Component: process GABA receptor binding (GO:0050811), object gamma-aminobutyric acid receptor subunit alpha-1 (PR:000007766), action increased
Component: process GABA receptor binding (GO:0050811), object gamma-aminobutyric acid receptor subunit alpha-5 (PR:000007770), action increased
Component: process GABA receptor binding (GO:0050811), object gamma-aminobutyric acid receptor subunit alpha-6 (PR:000007771), action increased
Downstream events: Reduction, Ionotropic GABA receptor chloride channel conductance
Taxa (evidence): human (high), rat (high), fruit fly (high), mouse (high), dogs (high)
Life stages: Adult (high)
Sex: Unspecific (high)

Name: Binding at picrotoxin site, iGABAR chloride channel
Key event 667, AOP-Wiki

Part of:
- Binding to the picrotoxin site of ionotropic GABA receptors leading to epileptic seizures in adult brain (AOP 10, as molecular initiating event)

How it works:
Figure 1. Structure of ionotropic GABA receptors based on the consensus in multiple literature reviews (Source: Gong et al. 2015). Shown is a common subtype α1β2γ2 of GABAA receptors found in the mammalian CNS. (A) Five subunits from three subunit subfamilies assemble to form a heteropentameric chloride permeable channel. (B) Stoichiometry and subunit arrangement of the GABAA receptor. Also shown are the binding sites for GABA and BZ. (C) Receptor subunits consist of four hydrophobic transmembrane domains (TM1-4), where TM2 is believed to line the pore of the channel. The large extracellular N-terminus is the site for ligand binding as well as the site of action of various drugs (e.g., picrotoxin and dieldrin). Each receptor subunit also contains a large intracellular domain between TM3 and TM4, which is the site for various protein–protein interactions as well as the site for post-translational modifications that modulate receptor activity. BZ: Benzodiazepines; CNS: Central nervous system; TM: Transmembrane.
-------------------------------------------------------------------------------------------------------------------------------------------------------------------------------------
As shown in Figure 1, binding of GABA opens up the chloride channel in the iGABAR complex, leading to neuronal inhibition (Olsen et al. 2004). Non-competitive channel blockers (e.g., fipronil, lindane, picrotoxin, penicillin and alpha-endosulfan) indirectly modulate the iGABAR activity (i.e., alter the response of the receptor to agonist) by noncompetitively binding at or near the central pore of the receptor complex (e.g., the picrotoxin site), an allosteric site distinct from that of the orthosteric agonist binding site, and inducing a conformational change within the receptor (Ernst et al. 2005; Johnston 2005).
Mounting evidence indicates that iGABAR chloride channel blockers bind to overlapping but not identical sites (Kalueff 2007). Based on the mapping of convulsants' binding domains to the iGABAR chloride ionophore (Olsen 2006), Kalueff (2007) proposed a "big picrotoxin binding pocket" model for the ligand-binding area of ionophore. For instance, bicyclophosphates, butyrolactones, pentylenetetrazole and penicillin act on the N-terminus of TM2 (‘‘main’’ picrotoxin binding site), whereas picrotoxin may act on the "main" as well as a hypothetical second ‘‘allosteric’’ picrotoxin site located on the C-terminus of TM2 (Kalueff 2007; Olsen 2006). In spite of minor differences, these blockers share similarity in channel blockage characteristics (e.g., voltage-dependency, binding to closed channel, reversible, and non-competitive) and effects of channel state (open/closed frequency and duration) (Kalueff 2007). Nevertheless, the 3D structure of iGABAR ionophore is unavailable. More homology modeling work (similar to the electron microscopic structure of nicotinic receptor channel (Unwin 2005)) may allow us to gain in-depth understanding of the picrotoxin site's accessibility for and interactions with channel blockers (i.e., convulsants), clarify the biological functions of the binding sites, and verify the impact of mutations in TM2 on ligand binding activity (Kalueff 2007).

How it is measured or detected:
Binding to a specific site on iGABAR can be determined using a variety of methods including mutagenesis, pore structure studies, ligand binding, and molecular modeling (more details on methods can be found in Chen et al. 2006). One should choose a method in accordance with specific goal and also on the basis of available laboratory facilities. For example, Atack et al. (2007) chose the radioligand [35S]t-butylbicyclophosphorothionate (TBPS) binding assay to determine the binding properties (i.e., inhibition by TBPS, picrotoxin, loreclezole and pentobarbital and modulation by GABA) at the convulsant binding site.

Taxonomic applicability:
Theoretically, this MIE is applicable to any organisms that possess ionotropic GABA receptors (iGABARs) in their central and/or peripheral nervous systems. Many reviews (e.g., Hoisie et al. 1997; Buckingham et al. 2005; Michels and Moss 2007; Olsen and Sieghart 2009) have summarized evidence of ubiquitous existence of iGABARs (GABAA-R in vertebrates including the humans) in species spanning from invertebrates to human. For instance, an ionotropic GABA receptor gene (GABA-receptor subunit-encoding Rdl gene) was isolated from a naturally occurring dieldrin-resistant strain of D. melanogaster (Ffrench-Constant et al., 1991,1993; Ffrench-Constant and Rocheleau, 1993). Nineteen GABAA receptor genes have been identified in the human genome (Simon et al. 2004). Direct evidence is mostly derived from in silico molecular modeling that docks ligands to the binding pockets of iGABARs in human (Carpenter et al. 2013; Chen et al. 2006; Sander et al. 2011), fruitfly and zebrafish (Zheng et al. 2014).
It should be noted that this MIE is limited to adult brains because of the age- or developmental stage-dependent nature of iGABAR where GABA acts as an excitatory (instead of inhibitory) neurotransmitter due to a higher intracellular chloride concentration in immature or developing neurons (Taketo and Yoshioka 2000; Galanopoulou 2008; Ben-Ari 2006).
This MIE is not applicable to GABAB receptors because, as metabotropic G-protein-coupled receptors, they mediate slow and sustained inhibitory responses and are involved in absence epilepsy (Han et al. 2012).

References:
Atack JR, Ohashi Y, McKernan RM. 2007. Characterization of [35S]t-butylbicyclophosphorothionate ([35S]TBPS) binding to GABAA receptors in postmortem human brain. Br J Pharmacol. 150(8):1066-74.
Buckingham SD, Biggin PC, Sattelle BM, Brown LA, Sattelle DB. 2005. Insect GABA receptors: splicing, editing, and targeting by antiparasitics and insecticides. Mol Pharmacol 68(4):942-951.
Ben-Ari Y. 2006. Seizures beget seizures: the quest for GABA as a key player. Crit Rev Neurobiol 18(1-2): 135-44.
Carpenter TS, Lau EY, Lightstone FC. 2013. Identification of a possible secondary picrotoxin-binding site on the GABAA receptor. Chem Res Toxicol. 26(10):1444-54.
Chen L, Durkin KA, Casida JE. 2006. Structural model for gamma-aminobutyric acid receptor noncompetitive antagonist binding: widely diverse structures fit the same site. Proc Natl Acad Sci USA 103(13):5185-5190.
Ernst M, Bruckner S, Boresch S, Sieghart W. 2005. Comparative models of GABAA receptor extracellular and transmembrane domains: important insights in pharmacology and function. Mol Pharmacol 68(5):1291-1300.
Ffrench-Constant RH, Mortlock DP, Shaffer CD, MacIntyre RJ, Roush RT. 1991. Molecular cloning and transformation of cyclodiene resistance in Drosophila: an invertebrate gamma-aminobutyric acid subtype A receptor locus. Proc Natl Acad Sci USA 88:7209–7213.
Ffrench-Constant RH and Rocheleau TA. 1993 Drosophila gamma-aminobutyric acid receptor gene Rdl shows extensive alternative splicing. J Neurochem 60:2323–2326.
Ffrench-Constant RH, Steichen JC, Rocheleau TA, Aronstein K, and Roush RT. 1993. A single-amino acid substitution in a gamma-aminobutyric acid subtype A receptor locus is associated with cyclodiene insecticide resistance in Drosophila populations. Proc Natl Acad Sci USA 90:1957–1961.
Galanopoulou AS. 2008. GABAA Receptors in Normal Development and Seizures: Friends or Foes? Curr Neuropharmacol. 6(1):1-20.
Gong P, Hong H, Perkins EJ. 2015. Ionotropic GABA receptor antagonism-induced adverse outcome pathways for potential neurotoxicity biomarkers. Biomarkers in Medicine 9(11):1225-39.
Han HA, Cortez MA, Snead OC III. 2012. GABAB Receptor and Absence Epilepsy. In: Noebels JL, Avoli M, Rogawski MA, et al., editors. Jasper's Basic Mechanisms of the Epilepsies [Internet]. 4th edition. Bethesda (MD): National Center for Biotechnology Information (US); 2012. Available from: https://www.ncbi.nlm.nih.gov/books/NBK98192/.
Hosie AM, Aronstein K, Sattelle DB, Ffrench-Constant RH. 1997. Molecular biology of insect neuronal GABA receptors. Trends Neurosci 20(12):578-583.
Johnston GA. 2005. GABA(A) receptor channel pharmacology. Curr Pharm Des 11(15):1867-1885.
Kalueff AV. 2007. Mapping convulsants' binding to the GABA-A receptor chloride ionophore: a proposed model for channel binding sites. Neurochem Int 50(1): 61-68.
Michels G, Moss SJ. 2007. GABAA receptors: properties and trafficking. Crit Rev Biochem Mol Biol 42(1):3-14.
Olsen RW. 2006. Picrotoxin-like channel blockers of GABAA receptors. Proc Natl Acad Sci USA. 103:6081-82.
Olsen RW, Chang C-SS, Li G, Hanchar HJ, Wallner M. 2004. Fishing for allosteric sites on GABAa receptors. Biochem Pharmacol. 68:1675-84.
Olsen RW, Sieghart W. 2009. GABAA receptors: subtypes provide diversity of function and pharmacology. Neuropharmacology. 56(1):141-8.
Sander T, Frolund B, Bruun AT, Ivanov I, McCammon JA, Balle T. 2011. New insights into the GABAA receptor structure and orthosteric ligand binding: receptor modeling guided by experimental data. Proteins. 79(5):1458-77.
Simon J, Wakimoto H, Fujita N, Lalande M, Barnard EA. 2004. Analysis of the set of GABA(A) receptor genes in the human genome. J. Biol. Chem. 279(40), 41422–41435.
Taketo M, Yoshioka T. 2000. Developmental change of GABAA receptor-mediated current in rat hippocampus. Neuroscience 96(3):507-514.
Unwin N. 2005. Refined structure of the nicotinic acetylcholine receptor at 4 A˚ resolution. J Mol Biol. 346:967-89.
Zheng N, Cheng J, Zhang W, Li W, Shao X, Xu Z, Xu X, Li Z. 2014. Binding difference of fipronil with GABAARs in fruitfly and zebrafish: insights from homology modeling, docking, and molecular dynamics simulation studies. J Agric Food Chem 62(44):10646-53.